Target: ERGIC1
Organism: Homo sapiens
Identifier: Q969X5
Protein name: Endoplasmic reticulum-Golgi intermediate compartment protein 1

Regulation collected from pathway and interaction resources:
- CREB1 (Cyclic AMP-responsive element-binding protein 1) activates ERGIC1 [SPIKE; PMID 20864035]
- AR (Androgen receptor) regulates transcription of ERGIC1 [HTRIdb; PMID 20610535]

Intercellular roles and location: intracellular, transmembrane